8 reactions in ModelSEED biochemistry, ordered through shared intermediates.

1. rxn00260 | L-Aspartate:2-oxoglutarate aminotransferase | 2-Oxoglutarate + L-Aspartate <=> L-Glutamate + Oxaloacetate | EC 2.6.1.1; dG'0 1.1 +/- 0.1 kcal/mol (openTECR)
2. rxn00337 | ATP:L-aspartate 4-phosphotransferase | ATP + L-Aspartate <=> ADP + 4-Phospho-L-aspartate | EC 2.7.2.4; dG'0 4.6 +/- 0.0 kcal/mol (openTECR)
3. rxn01643 | L-Aspartate-4-semialdehyde:NADP+ oxidoreductase (phosphorylating) | NADP + Phosphate + L-Aspartate4-semialdehyde <=> NADPH + H+ + 4-Phospho-L-aspartate | EC 1.2.1.11; dG'0 -2.1 +/- 1.0 kcal/mol (openTECR)
4. rxn01300 | ATP:L-homoserine O-phosphotransferase | ATP + L-Homoserine <=> ADP + H+ + O-Phospho-L-homoserine | EC 2.7.1.39
5. rxn01069 | O-phospho-L-homoserine phosphate-lyase (adding water;L-threonine-forming) | H2O + O-Phospho-L-homoserine => Phosphate + L-Threonine | EC 4.2.3.1, 4.2.99.2; dG'0 -6.9 +/- 0.7 kcal/mol (eQuilibrator)
6. rxn01301 | L-Homoserine:NAD+ oxidoreductase | NAD + L-Homoserine <=> NADH + H+ + L-Aspartate4-semialdehyde | EC 1.1.1.3; dG'0 2.8 +/- 0.0 kcal/mol (openTECR)
7. rxn01302 | L-homoserine:NADP+ oxidoreductase | NADP + L-Homoserine <=> NADPH + H+ + L-Aspartate4-semialdehyde | EC 1.1.1.3; dG'0 3.6 +/- 1.1 kcal/mol (openTECR)
8. rxn19904 | homoserine dehydrogenase | L-Homoserine + NAD-P-OR-NOP <=> H+ + L-Aspartate4-semialdehyde + NADH-P-OR-NOP | EC 1.1.1.3

These steps belong to the MetaCyc pathway superpathway of L-threonine biosynthesis.
Classes: L-isoleucine Biosynthesis; Proteinogenic Amino Acid Biosynthesis; Amino Acid Biosynthesis
Contained in: superpathway of L-isoleucine biosynthesis I; superpathway of L-lysine, L-threonine and L-methionine biosynthesis I; aspartate superpathway
Contains: L-aspartate biosynthesis; L-aspartate degradation I; L-homoserine biosynthesis; L-threonine biosynthesis